Curated chemical-gene interactions, Comparative Toxicogenomics Database
Organism: Bos taurus

The compound results in increased activity of protein:
- NR5A1 (PMID 23481593)

Interactions in context:
- [the compound results in increased activity of NR5A1 protein] which results in increased abundance of Estradiol (PMID 23481593)
- [the compound results in increased activity of NR5A1 protein] which results in increased abundance of Progesterone (PMID 23481593)

Compound: 4-(heptyloxy)phenol (MeSH C527833)
